2-oxoglutarate-dependent dioxygenase
KEGG ortholog K18562
Symbol: thnQ, cmmQ
EC: 1.14.20.-

## Reactions catalysed
OA-6129 A + 2-Oxoglutarate + Oxygen <=> OA-6129 B2 + Succinate + CO2 (R10735)
8-Dehydroxythienamycin + 2-Oxoglutarate + Oxygen <=> Thienamycin + Succinate + CO2 (R13553)

## Pathways
Carbapenem biosynthesis (map00332)
Metabolic pathways (map01100)
Biosynthesis of secondary metabolites (map01110)

## Cross-references
COG: COG5285

## References
Bodner MJ et al. Non-heme iron oxygenases generate natural structural diversity in carbapenem antibiotics. J Am Chem Soc 132:12-3 (2010) doi:10.1021/ja907320n
Rodriguez M et al. Mutational analysis of the thienamycin biosynthetic gene cluster from Streptomyces cattleya. Antimicrob Agents Chemother 55:1638-49 (2011) doi:10.1128/AAC.01366-10
Li R et al. Identification and characterization of the carbapenem MM 4550 and its gene cluster in Streptomyces argenteolus ATCC 11009. Chembiochem 15:320-31 (2014) doi:10.1002/cbic.201300319
